TNC: innate immunity interactions
Curated in InnateDB. Organism: Homo sapiens.

TNC physically associates with ITGA2 (physical association; ITGA2 DNA). affinity chromatography technology, endothelial cell, umbilical vein, PMID 7693733
TNC physically associates with ITGAV (physical association). affinity chromatography technology, endothelial cell, umbilical vein, PMID 7693733
TNC physically associates with ITGB1 (physical association). affinity chromatography technology, endothelial cell, umbilical vein, PMID 7693733